Regulon: NrtR regulon
Species: Cyanothece sp. PCC 7425
Database: RegPrecise 3
Biological process: NAD biosynthesis
Effector: Adenosine diphosphate ribose
Regulator family: NrtR
Regulator locus tag: Cyan7425_2238
Regulog: NrtR - Cyanobacteria
Regulator type: Transcription factor
Regulation mode: repressor
Size: 5 genes in 2 operons
Method: comparative genomics reconstruction; positions are relative to the first gene's start codon

Regulated operons:
- nadA. Site: TTTTGGTAAATTCGACTATAA at -53 (score 5.7). Genes: nadA (Cyan7425_4975): Quinolinate synthetase (EC 4.1.99.-).
- pncB-nadD-nrtR-nadE. Site: TTATGGTAGAAACTACTATAA at -50 (score 6.1). Genes: pncB (Cyan7425_2236): Nicotinate phosphoribosyltransferase (EC 2.4.2.11); nadD (Cyan7425_2237): Nicotinate-nucleotide adenylyltransferase (EC 2.7.7.18); nrtR (Cyan7425_2238): Nudix-related transcriptional regulator NrtR; nadE (Cyan7425_2239): NAD synthetase (EC 6.3.1.5).
